MNXR114652: cholest-4-en-3-one 26-monooxygenase [(25S)-3-oxocholest-4-en-26-oate forming]

Reaction: (25S)-3-oxocholest-4-en-26-ol + 2 a reduced ferredoxin [iron-sulfur] cluster + 2 H(+) + O2 = 2 an oxidized ferredoxin [iron-sulfur] cluster + (25S)-3-oxocholest-4-en-26-al + 2 H2O
Mass and charge balanced.
Compounds:
- (25S)-3-oxocholest-4-en-26-ol (MNXM145957; chebi:83860), C27H44O2, charge 0, SMILES C[C@H](CO)CCC[C@@H](C)[C@H]1CC[C@H]2[C@@H]3CCC4=CC(=O)CC[C@]4(C)[C@H]3CC[C@]12C
- a reduced ferredoxin [iron-sulfur] cluster (MNXM169; metacycM:Reduced-ferredoxins), Fe2S2*8, charge 1, SMILES [*][*][Fe+2]1([*][*])[S-2][Fe+3]([*][*])([*][*])[S-2]1
- H(+) (MNXM1; mnx:PROTON), H, charge 1, SMILES [H+]
- O2 (MNXM735438; chebi:15379), O2, charge 0, SMILES O=O
- an oxidized ferredoxin [iron-sulfur] cluster (MNXM178; metacycM:Oxidized-ferredoxins), Fe2S2*8, charge 2, SMILES [*][*][Fe+3]1([*][*])[S-2][Fe+3]([*][*])([*][*])[S-2]1
- (25S)-3-oxocholest-4-en-26-al (MNXM725977; chebi:83863), C27H42O2, charge 0, SMILES C[C@H](C=O)CCC[C@@H](C)[C@H]1CC[C@H]2[C@@H]3CCC4=CC(=O)CC[C@]4(C)[C@H]3CC[C@]12C
- H2O (WATER; mnx:WATER), H2O, charge 0, SMILES [H]O[H]
EC numbers: 1.14.15.29 (cholest-4-en-3-one 26-monooxygenase [(25S)-3-oxocholest-4-en-26-oate forming])

The same reaction in each source database:
- KEGG R11355: (25S)-26-Hydroxycholest-4-en-3-one + 2 Reduced ferredoxin + 2 H+ + Oxygen <=> (25S)-26-Oxocholest-4-en-3-one + 2 Oxidized ferredoxin + 2 H2O
- MetaCyc RXN-12850: (25S)-26-hydroxycholest-4-en-3-one + 2 a reduced ferredoxin [iron-sulfur] cluster + 2 H+ + dioxygen => (25S)-26-oxocholest-4-en-3-one + 2 an oxidized ferredoxin [iron-sulfur] cluster + 2 H2O
